De novo fatty acid and triacylglycerols biosynthetic pathways in safflower seeds
Temporal transcriptome profiling of developing seeds reveals candidate genes involved in oil accumulation in safflower (Carthamus tinctorius L.). Dandan Li, et al. BMC Plant Biol. 2021;21:181. PMC8051040, F5

The de novo fatty acid and triacylglycerols biosynthetic pathways in safflower seeds. Note: The red and blue arrows represent the biosynthesis pathway in the plastid and ER, respectively. Lipid substrates are abbreviated: C16:0, palmitic acid; C18:0, stearic acid; C18:1, oleic acid; C18:2, linoleic acid; C18:3, linolenic acid. Enzyme/protein abbreviations are: DHLAT, dihydrolipoamide acetyltransferase; α-PDHC, pyruvate dehydrogenase alpha subunit; β-PDHC, pyruvate dehydrogenase beta subunit; PDP, pyruvate dehydrogenase phosphatase; α-CT, carboxyl transferase alpha subunit; β-CT, carboxyl transferase beta subunit; BC, biotin carboxylase; BCCP, biotin carboxyl carrier protein; MCAAT, malonyl-CoA ACP transacylase; ACP, acyl carrier protein; KAS I, II, III, ketoacyl-ACP synthase I, II, III; KAR, ketoacyl-ACP reductase; HAD, hydroxyacyl-ACP dehydrase; EAR, enoyl-ACP reductase; SAD, stearoyl-ACP desaturase; FAD6, oleate desaturase (chloroplast); FAD7/8, linoleate desaturase (chloroplast); FAD2, oleate desaturase; FAD3, linoleate desaturase; FATA/B, acyl-ACP thioesterase A/B; LACS, Long-Chain Acyl-CoA Synthetase; GPAT, glycerol-3-phosphate acyltransferase; LPAAT, 1-acylglycerol-3-phosphate acyltransferase; PAP, phosphatidic acid phosphatase; DGAT1/2, acyl-CoA: diacylglycerolacyltransferase 1/2; PLC, phospholipase C; CK, choline kinase; CCT, choline-phosphate cytidylyltransferase; LPCAT, lysophosphatidylcholine acyltransferase/lyso-PAF acetyltransferase; PDAT, phospholipid:diacylglycerolacyltransferase; DAG-CPT, diacylglycerol cholinephosphotransferase

Possible Homo sapiens genes, matched automatically to the figure's text: PDP2, ACP5, BCAT2, TRAF3IP2, FAS, LPA, REG3A
